Acepyrene
KEGG compound C19314
Also called: 3,4-Dihydrocyclopenta[cd]pyrene

Properties:
Formula: C18H12
Exact mass: 228.0939
Mol weight: 228.29

Cross-references:
CAS: 25732-74-5
PubChem: 124489986
ChEBI: 82378
